Relations of Homo sapiens ZSCAN31 in Comparative Toxicogenomics Database, through Pathway Commons
This database curates links between chemicals and genes. Its gene-to-gene pairs are inferred by rule, often only because both genes are linked to the same chemical, so the cited papers may not show a direct effect.

ZSCAN31 has its expression controlled by NOG [PMID 27188386]; TGFB1 [PMID 30165855].
ZSCAN31 is affected by 17beta-estradiol [PMID 30165855]; Arsenic [PMID 25304211]; Arsenic Trioxide [PMID 22521957]; BKM120 [PMID 36139627]; CGP 52608 [PMID 28238834]; N(alpha)-methyl-L-tryptophan [PMID 31054353]; S-(1,2-dichlorovinyl)-L-cysteine [PMID 35811015]; Silver [PMID 26014281]; aflatoxin B1 [PMID 27153756]; all-trans-retinoic acid [PMID 33167477]; aristolochic acid A [PMID 33212167]; atrazine [PMID 22378314]; benzo[a]pyrene [PMID 27901495]; bisphenol A [PMID 31601247]; butanal [PMID 26079696]; cisplatin [PMID 27392435]; cobalt dichloride [PMID 19320972]; copper(II) sulfate [PMID 19549813]; coumarin [PMID 35688186]; cytarabine [PMID 19194470]; dorsomorphin [PMID 27188386]; doxorubicin [PMID 29803840]; fulvestrant [PMID 31601247]; geraniol [PMID 27683099]; irinotecan [PMID 18927307].
ZSCAN31 is affected by iron dichloride [PMID 35984750]; lipopolysaccharide [PMID 35811015]; methylmercury chloride [PMID 28001369]; nickel atom [PMID 24768652]; p-chloromercuribenzoic acid [PMID 26272509, 27188386]; pentanal [PMID 26079696]; phenylmercury acetate [PMID 26272509, 27188386]; quercetin [PMID 21632981]; sodium arsenite [PMID 25879800, 34032870]; sodium dodecyl sulfate [PMID 31734321]; sotorasib [PMID 36139627]; trametinib [PMID 36139627]; trichostatin A [PMID 24935251, 28542535]; urethane [PMID 28818685]; valproic acid [PMID 23179753, 24383497, 24935251, 25979313, 26272509, 27188386 and 2 more].
ZSCAN31 is in a complex with RORA.